Caption: A proposed model of the miR319‐AsbHLH094 module‐mediated plant heat tolerance by regulating auxin biosynthesis and signalling pathways. Under high temperature, miR319 expression is reduced, derepressing AsbHLH094 transcription. AsbHLH094 interacts with AsIAA1, regulating auxin‐related genes (ARF, Aux/IAA, YUCCA, et al.) to alter auxin content and modulate creeping bentgrass heat resistance
Paper: The miR319/bHLH094 Module Regulates Creeping Bentgrass Thermotolerance by Modulating Auxin Biosynthesis and Signalling Pathway. Kangting Dong, et al. Plant Biotechnol J. 2026 May;24(5). PMC13110173, F8
Pathway figure: Proposed model of the miR319‐AsbHLH094 module‐mediated plant heat tolerance by regulating auxin biosynthesis and signalling pathways
